Regulog: PdxQ - Clostridia-1
Species: Clostridia-1
Database: RegPrecise 3
Biological process: Pyridoxine/pyridoxal homeostasis
Effector: Pyridoxal-5-phosphate
Regulator family: GntR/MocR
Regulator type: Transcription factor
Genomes: Clostridium beijerincki NCIMB 8052 (1 genes); Clostridium botulinum A str. ATCC 3502 (3 genes)
Most common sites: CTGTAT-(18)-TTGGCA-(10)-GTACAC, CTGTAT-(18)-CCGTCT-(10)-GGACGG

Regulated gene orthologs, most conserved first:
- pdxO (Pyridoxamine 5'-phosphate oxidase-related, FMN-binding): 2 of 2 genomes (Cbei_2206, CBO0633)
- CBO0636 (Predicted membrane protein): 1 of 2 genomes (CBO0636)
- CBO0634 (probable membrane protein): 1 of 2 genomes (CBO0634)
